DGK7, diacylglycerol kinase 7 (Arabidopsis thaliana)

Lipid-related gene in the LIPID MAPS Proteome Database (LMP010134). Gene ID 829157. UniProt F4JQ95.

Synonyms: ATDGK7; DGK7; diacylglycerol kinase 7; F17I23.320; F17I23_320
Alternate names: diacylglycerol kinase 7
EC Number: 2.7.1.107
Summary: encodes a diacylglycerol kinase. Applying a specific diacylglycerol kinase inhibitor to the growth media resulted in reduced root elongation and plant growth. Gene is expressed throughout the plant but is strongest in flowers and young seedlings.
Biophysicochemical Properties: Kinetic parameters: KM=0.74 mM for ATP {ECO:0000269 PubMed:16081412}; Vmax=0.34 pmol/min/ug enzyme toward 1,2-dioleoyl-sn-glycerol {ECO:0000269 PubMed:16081412}; pH dependence: Optimum pH is 6.8. {ECO:0000269 PubMed:16081412};
Catalytic Activity: ATP + 1,2-diacyl-sn-glycerol = ADP + 1,2- diacyl-sn-glycerol 3-phosphate. {ECO:0000269 PubMed:16081412}.
Function: Phosphorylates the second messenger diacylglycerol (DAG) to generate phosphatidic acid (PA), another important signaling molecule. PA is required for plant development and responses to abiotic stress and pathogen attack. May be involved in the accumulation of PA during cold stress xhibits high specificity for 1,2-dioleoyl-sn-glycerol (1,2-DOG), 1-palmitoyl, 2-oleoyl-sn- glycerol (1,2 POG), 1-stearoyl, 2-linoleoyl-sn-glycerol (1,2-SLG) and 1-oleoyl, 2-palmitoyl-sn-glycerol (1,2-OPG). {ECO:0000269 PubMed:16081412, ECO:0000269 PubMed:23346092}.
Similarity: Belongs to the eukaryotic diacylglycerol kinase family. {ECO:0000305}.
Similarity: Contains 1 DAGKc domain. {ECO:0000255 PROSITE- ProRule:PRU00783}.
Subunit: Monomer. {ECO:0000250}.
Tissue Specificity: Highly expressed in flowers, and at low levels in roots, stems and leaves. {ECO:0000269 PubMed:16081412}.
KEGG pathways: Glycerolipid metabolism; Glycerophospholipid metabolism; Metabolic pathways; Phosphatidylinositol signaling system
GO function: ATP binding (IEA); diacylglycerol kinase activity (IDA); NAD+ kinase activity (IEA)
GO process: defense response (IEA); leaf development (IMP); protein kinase C-activating G-protein coupled receptor signaling pathway (IEA); root development (IMP)
GO component: plasma membrane (IDA)
Domains: ATP-NAD kinase-like domain; Diacylglycerol kinase, accessory domain; Diacylglycerol kinase, catalytic domain; Diacylglycerol kinase, plant